Xylan degradation in Claviceps purpurea (Ergot fungus) (Sphacelia segetum)

Class: Glycan degradation

Member: Endo-1,4-beta-xylanase 1, gene xyl1, UniProt O74716, EC 3.2.1.8
  Endohydrolysis of (1->4)-beta-D-xylosidic linkages in xylans.
  Location: Secreted
  Function: Endo-1,4-beta-xylanase involved in the hydrolysis of xylan, a major structural heterogeneous polysaccharide found in plant biomass representing the second most abundant polysaccharide in the biosphere, after cellulose.
Member: Endo-1,4-beta-xylanase 2, gene xyl2, UniProt O74717, EC 3.2.1.8
  Endohydrolysis of (1->4)-beta-D-xylosidic linkages in xylans.
  Location: Secreted
